Pathway figure: Novel Butein Derivatives Repress DDX3 Expression by Inhibiting PI3K/AKT Signaling Pathway in MCF-7 and MDA-MB-231 Cell Lines
Paper: PMC8416463
